Alternative pathway for L-DOPA incorporation to the melanin synthesis in mosquitoes
Dietary L-3,4-dihydroxyphenylalanine (L-DOPA) augments cuticular melanization in Anopheles mosquitos reducing their lifespan and malaria burden. Emma Camacho, et al. Nat Commun. 2025;16(NA). PMC12391390, F10

a L-DOPA serves as a substrate for cuticular melanization via DOPAL synthase as a detoxification mechanism given a cellular redox environment that promotes L-DOPA antioxidant properties (neutral or acid pH)66, therefore preventing its conversion to dopamine via a dopa decarboxylase. L-DOPA conversion into DOPAL leads into DOPAL buildup that promotes oligomerization and quinone adduct formation (“quinonization”) inhibiting its own metabolism and the activity of other enzymes involved in the melanin biosynthesis such as dopa decarboxylase (DDC), phenoloxidase 5 (PPO5), and dopachrome conversion enzyme (DCE)65. b Model for dietary L-DOPA-mediated cuticular melanization proposes that Anopheles gambiae female mosquitoes use L-DOPA supplement in the sugar meal as a substrate for synthesizing cuticular melanin. L-DOPA is internalized into the midgut epithelium and exported to the hemolymph by sharing the same transporters with amino acids such as Na+-driven amino acid transporter, alpha2 transporter, and/or SLC protein. Within regions of flexible cuticle, in the presence of DOPAL synthase, L-DOPA is turned into DOPAL and H2O2 promoting oxidation of DOPAL catechol ring that results in the formation of a melanized and protective flexible cuticle via crosslinking to cuticular proteins63,64. The contribution of gut microbiota as well as from hemocytes as key regulators of mosquito vectorial capacity and immunity, post a L-DOPA diet is under investigation. Created in BioRender. Camacho, E. (2025) https://BioRender.com/d90z642
